resolvin D2
Mus musculus, Comparative Toxicogenomics Database, MeSH C545423

Interactions in context:
- resolvin D2 inhibits the reaction [Lipopolysaccharides results in increased secretion of CCL2 protein] (PMID 21724996)
- resolvin D2 inhibits the reaction [Dextran Sulfate results in increased expression of CXCL1 protein] (PMID 21724996)
- resolvin D2 inhibits the reaction [Dextran Sulfate results in increased expression of CXCL2 protein] (PMID 21724996)
- resolvin D2 inhibits the reaction [Dextran Sulfate results in increased expression of ICAM1 mRNA] (PMID 21724996)
- resolvin D2 inhibits the reaction [Lipopolysaccharides results in increased secretion of IFNG protein] (PMID 21724996)
- resolvin D2 inhibits the reaction [Dextran Sulfate results in increased expression of IL1B protein] (PMID 21724996)
- resolvin D2 inhibits the reaction [Lipopolysaccharides results in increased secretion of IL6 protein] (PMID 21724996)
- resolvin D2 inhibits the reaction [Dextran Sulfate results in increased expression of ITGAL mRNA] (PMID 21724996)
- resolvin D2 inhibits the reaction [Dextran Sulfate results in increased activity of MPO protein] (PMID 21724996)
- resolvin D2 inhibits the reaction [Trinitrobenzenesulfonic Acid results in increased activity of MPO protein] (PMID 21724996)
- resolvin D2 inhibits the reaction [Dextran Sulfate results in increased expression of NFKBIA mRNA] (PMID 21724996)
- resolvin D2 inhibits the reaction [Lipopolysaccharides results in increased expression of PTGS2 mRNA] (PMID 21724996)
- resolvin D2 inhibits the reaction [Dextran Sulfate results in increased activity of RELA protein] (PMID 21724996)
- resolvin D2 inhibits the reaction [Dextran Sulfate results in increased expression of TNF protein] (PMID 21724996)
- resolvin D2 inhibits the reaction [Lipopolysaccharides results in increased secretion of TNF protein] (PMID 21724996)
- resolvin D2 inhibits the reaction [Dextran Sulfate results in increased expression of VCAM1 mRNA] (PMID 21724996)
